Pathway: heptaketide naphthopyrone YWA1 biosynthesis
Organism: Penicillium expansum (Blue mold rot fungus)

Class: Polyketide biosynthesis

Member: Conidial yellow pigment biosynthesis polyketide synthase melA, gene melA, UniProt A0A0A2KT65, EC 2.3.1.-
  6 malonyl-CoA + acetyl-CoA + 6 H(+) => naphtopyrone YWA1 + 6 CO2 + 7 CoA + H2O [RHEA:62652]
  Function: Non-reducing polyketide synthase involved in the biosynthesis of a yellow conidial pigment (PubMed:35339702). Probably forms the heptaketide naphthopyrene YWA1 via condensation of acetate units (By similarity).
  Evidence for the pathway: by similarity
